DECR1, 2,4-dienoyl CoA reductase 1, mitochondrial (Macaca mulatta)
============================================================

Lipid-related gene in the LIPID MAPS Proteome Database (LMP013999). Gene ID 696035. UniProt F7H3Z1.

Alternate names: 2,4-dienoyl CoA reductase 1, mitochondrial; 2,4-dienoyl-CoA reductase, mitochondrial;
Map Location: chromosome:8
GO function: 2,4-dienoyl-CoA reductase (NADPH) activity (IEA); NADPH binding (IEA)
GO process: fatty acid beta-oxidation (IEA); protein homotetramerization (IEA)
GO component: extracellular vesicular exosome (IEA); mitochondrion (IEA); nucleus (IEA)
Domains: Glucose/ribitol dehydrogenase; NAD(P)-binding domain